V1-7: pathway-derived functional interactions
Reactome functional interaction network. Organism: Homo sapiens.

- V1-7 acts on [catalysis, same complex, shared input] VAV1, VAV2, VAV3.
- V1-7 acts on [catalysis] BTK, C2, C4A, C4B, GAB2, GRAP2, GRB2, ITK, LAT, LAT2, LCP2, PRKCQ, RAC1, SHC1, SOS1, TEC.
- V1-7 acts on and is acted on by [activation, catalysis, same complex, shared input] C1QA, C1QB, C1QC.
- V1-7 acts on and is acted on by [catalysis, same complex, shared input] CD247, CD3G, FCGR1A, FCGR2A, FCGR3A, IGHG1, IGHG2, IGHG3, IGHG4, IGHV, IGHV1-2, IGHV1-46, IGHV1-69, IGHV2-5, IGHV2-70, IGHV3-11, IGHV3-13, IGHV3-23, IGHV3-30, IGHV3-33, IGHV3-48, IGHV3-53, IGHV3-7, IGHV3-9, IGHV4-34, IGHV4-39, IGHV4-59, IGHV7-81, IGLC1, IGLC2, IGLC3, IGLC6, IGLC7, PLCG1, PLCG2, SYK.
- V1-7 acts on and is acted on by [catalysis, shared input] IGKC, IGKV1-12, IGKV1-16, IGKV1-17, IGKV1-33, IGKV1-39, IGKV1-5, IGKV1D-12, IGKV1D-16, IGKV2-29, IGKV2-30, IGKV2D-28, IGKV2D-30, IGKV2D-40, IGKV3-11, IGKV3-15, IGKV3-20, IGKV3D-20, IGKV4-1, IGKV5-2, IGLV, IGLV1-40, IGLV1-44, IGLV1-47, IGLV1-51, IGLV2-11, IGLV2-14, IGLV2-23, IGLV2-8, IGLV3-1, IGLV3-19, IGLV3-21, IGLV3-25, IGLV3-27, IGLV6-57, IGLV7-43, V1-11, V1-13, V1-16, V1-20, V1-3, V1-5, V1-9, V2-11, V2-15, V2-17, V2-19, V2-8, V3-2, V3-3, V3-4, V4-1, V4-2, V4-6, V5-1, V5-4, V5-6.
- V1-7 is acted on by [activation] CRP.
- V1-7 is acted on by [catalysis, same complex] LYN.
- V1-7 is acted on by [catalysis] FGR, FYN, HCK, SRC, YES1.
- V1-7 is functionally linked, without direction, to [same complex, shared input] CRK, DOCK1, ELMO1, ELMO2, FCAMR, FCER1A, FCER1G, FCGR2B, MS4A2, PIK3CA, PIK3CB, PIK3R1, PIK3R2, SERPING1.
- V1-7 is functionally linked, without direction, to [same complex] AMBP, C1R, C1S, IGHA1, IGHA2, IGHE, JCHAIN.
- V1-7 is functionally linked, without direction, to [shared input] ACTR2, ACTR3, ARPC1A, ARPC1B, ARPC2, ARPC3, ARPC4, ARPC5, MYH2, MYO1C.